Phosphate transport in Arabidopsis thaliana
Subsystem of OptFlux repository model AraGEM, a genome-scale metabolic model of Arabidopsis thaliana. It holds 1 reaction.

1. Ex18
   Orthophosphate_ext [external] → Orthophosphate_c [cytosol]